# C4a-C6a:*-O6a:C1c+O4a-C1c+O6a
KEGG reaction class RC00242 (atom-type changes at the reaction centre, the different atoms and the matched atoms)

[Substrate-product pairs]
3,6-Anhydrogalactose / 3,6-Anhydro-D-galactonate
(S)-3-Sulfolactate / (2S)-3-Sulfolactaldehyde
D-Glycerate / D-Glyceraldehyde
D-Glyceraldehyde 3-phosphate / 3-Phospho-D-glycerate
D-Erythrose 4-phosphate / 4-Phospho-D-erythronate
Methylmalonate / (S)-Methylmalonate semialdehyde
3,4-Dihydroxymandelaldehyde / 3,4-Dihydroxymandelate
L-Tyrosine / L-Tyrosinal
L-Histidine / L-Histidinal
3-Methoxy-4-hydroxyphenylglycolaldehyde / 3-Methoxy-4-hydroxymandelate
3-Carbamoyl-2-phenylpropionaldehyde / 3-Carbamoyl-2-phenylpropionic acid
(R)-Lactate / (R)-Lactaldehyde
3alpha,7alpha,12alpha-Trihydroxy-5beta-cholestan-26-al / 3alpha,7alpha,12alpha-Trihydroxy-5beta-cholestanoate
(25R)-3-Oxocholest-4-en-26-oate / (25R)-26-Oxocholest-4-en-3-one
3alpha,7alpha-Dihydroxy-5beta-cholestanate / 3alpha,7alpha-Dihydroxy-5beta-cholestan-26-al
(S)-Lactate / (S)-Lactaldehyde
L-4-Hydroxyglutamate semialdehyde / L-erythro-4-Hydroxyglutamate
Delta4-Dafachronic acid / (25S)-26-Oxocholest-4-en-3-one

[Reactions]
3,6-Anhydrogalactose + NADP+ + H2O <=> 3,6-Anhydro-D-galactonate + NADPH + H+ (R13757)
3,6-Anhydrogalactose + NAD+ + H2O <=> 3,6-Anhydro-D-galactonate + NADH + H+ (R13756)
(2S)-3-Sulfolactaldehyde + NAD+ + H2O <=> (S)-3-Sulfolactate + NADH + H+ (R11677)
D-Glyceraldehyde + H2O + Oxidized ferredoxin <=> D-Glycerate + H+ + Reduced ferredoxin (R08571)
D-Glyceraldehyde 3-phosphate + NAD+ + H2O <=> 3-Phospho-D-glycerate + NADH + H+ (R10860)
(2S)-3-Sulfolactaldehyde + NADP+ + H2O <=> (S)-3-Sulfolactate + NADPH + H+ (R11678)
D-Glyceraldehyde + NAD+ + H2O <=> D-Glycerate + NADH + H+ (R01752)
D-Erythrose 4-phosphate + NAD+ + H2O <=> 4-Phospho-D-erythronate + NADH + H+ (R01825)
Methylmalonate + Hydrogen peroxide <=> (S)-Methylmalonate semialdehyde + Oxygen + H2O (R03871)
3,4-Dihydroxymandelaldehyde + NAD+ + H2O <=> 3,4-Dihydroxymandelate + NADH + H+ (R04882)
L-Tyrosinal + NADP+ + AMP + Diphosphate <=> L-Tyrosine + NADPH + H+ + ATP (R12235)
L-Histidinal + H2O + NAD+ <=> L-Histidine + NADH + H+ (R01163)
3-Methoxy-4-hydroxyphenylglycolaldehyde + NAD+ + H2O <=> 3-Methoxy-4-hydroxymandelate + NADH + H+ (R04891)
3-Carbamoyl-2-phenylpropionaldehyde + NAD+ + H2O <=> 3-Carbamoyl-2-phenylpropionic acid + NADH + H+ (R08307)
(S)-Methylmalonate semialdehyde + NAD+ + H2O <=> Methylmalonate + NADH + H+ (R03869)
3-Methoxy-4-hydroxyphenylglycolaldehyde + NADP+ + H2O <=> 3-Methoxy-4-hydroxymandelate + NADPH + H+ (R04892)
(R)-Lactaldehyde + NAD+ + H2O <=> (R)-Lactate + NADH + H+ (R01735)
3alpha,7alpha,12alpha-Trihydroxy-5beta-cholestan-26-al + Oxygen + 2 H+ + 2 Reduced adrenal ferredoxin <=> 3alpha,7alpha,12alpha-Trihydroxy-5beta-cholestanoate + H2O + 2 Oxidized adrenal ferredoxin (R08761)
3,4-Dihydroxymandelaldehyde + NADP+ + H2O <=> 3,4-Dihydroxymandelate + NADPH + H+ (R04883)
(25R)-26-Oxocholest-4-en-3-one + 2 Reduced [2Fe-2S] ferredoxin + Oxygen <=> (25R)-3-Oxocholest-4-en-26-oate + 2 Oxidized [2Fe-2S] ferredoxin + H2O (R11360)
3alpha,7alpha-Dihydroxy-5beta-cholestan-26-al + NAD+ + H2O <=> 3alpha,7alpha-Dihydroxy-5beta-cholestanate + NADH + H+ (R04506)
D-Glyceraldehyde 3-phosphate + NADP+ + H2O <=> 3-Phospho-D-glycerate + NADPH + H+ (R01058)
D-Glyceraldehyde 3-phosphate + H2O + 2 Oxidized ferredoxin <=> 3-Phospho-D-glycerate + 2 H+ + 2 Reduced ferredoxin (R07159)
(S)-Lactaldehyde + NAD+ + H2O <=> (S)-Lactate + NADH + H+ (R01446)
Methylmalonate <=> (S)-Methylmalonate semialdehyde (R03872)
3alpha,7alpha-Dihydroxy-5beta-cholestan-26-al + Oxygen + 2 H+ + 2 Reduced adrenal ferredoxin <=> 3alpha,7alpha-Dihydroxy-5beta-cholestanate + H2O + 2 Oxidized adrenal ferredoxin (R08760)
D-Glyceraldehyde + H2O + Acceptor <=> D-Glycerate + Reduced acceptor (R10324)
L-erythro-4-Hydroxyglutamate + NADH + H+ <=> L-4-Hydroxyglutamate semialdehyde + NAD+ + H2O (R05051)
D-Glyceraldehyde + NADP+ + H2O <=> D-Glycerate + NADPH + H+ (R10615)
3alpha,7alpha,12alpha-Trihydroxy-5beta-cholestan-26-al + NAD+ + H2O <=> 3alpha,7alpha,12alpha-Trihydroxy-5beta-cholestanoate + NADH + H+ (R03506)
(25S)-26-Oxocholest-4-en-3-one + 2 Reduced ferredoxin + 2 H+ + Oxygen <=> Delta4-Dafachronic acid + 2 Oxidized ferredoxin + H2O (R11356)

[Pathways]
Glycolysis / Gluconeogenesis (rn00010)
Pentose phosphate pathway (rn00030)
Galactose metabolism (rn00052)
Primary bile acid biosynthesis (rn00120)
Valine, leucine and isoleucine degradation (rn00280)
Arginine and proline metabolism (rn00330)
Histidine metabolism (rn00340)
Tyrosine metabolism (rn00350)
Glycerolipid metabolism (rn00561)
Sulfoquinovose metabolism (rn00566)
Pyruvate metabolism (rn00620)
Propanoate metabolism (rn00640)
Vitamin B6 metabolism (rn00750)
Drug metabolism - cytochrome P450 (rn00982)
Metabolic pathways (rn01100)
Biosynthesis of secondary metabolites (rn01110)
Microbial metabolism in diverse environments (rn01120)
Carbon metabolism (rn01200)
Biosynthesis of amino acids (rn01230)
Biosynthesis of cofactors (rn01240)

[Orthologs]
histidinol dehydrogenase [EC:1.1.1.23] (K00013)
aldehyde dehydrogenase (NAD+) [EC:1.2.1.3] (K00128)
aldehyde dehydrogenase (NAD(P)+) [EC:1.2.1.5] (K00129)
glyceraldehyde-3-phosphate dehydrogenase (NADP+) [EC:1.2.1.9] (K00131)
aldehyde dehydrogenase family 9 member A1 [EC:1.2.1.47 1.2.1.3] (K00149)
aldehyde oxidase [EC:1.2.3.1] (K00157)
1-pyrroline-5-carboxylate dehydrogenase [EC:1.2.1.88] (K00294)
cholestanetriol 26-monooxygenase [EC:1.14.15.15] (K00488)
D-erythrose 4-phosphate dehydrogenase [EC:1.2.1.72] (K03472)
aldehyde:ferredoxin oxidoreductase [EC:1.2.7.5] (K03738)
lactaldehyde dehydrogenase / glycolaldehyde dehydrogenase [EC:1.2.1.22 1.2.1.21] (K07248)
glyceraldehyde-3-phosphate dehydrogenase (ferredoxin) [EC:1.2.7.6] (K11389)
RHH-type transcriptional regulator, proline utilization regulon repressor / proline dehydrogenase / delta 1-pyrroline-5-carboxylate dehydrogenase [EC:1.5.5.2 1.2.1.88] (K13821)
aldehyde dehydrogenase family 7 member A1 [EC:1.2.1.31 1.2.1.8 1.2.1.3] (K14085)
phosphoribosyl-ATP pyrophosphohydrolase / phosphoribosyl-AMP cyclohydrolase / histidinol dehydrogenase [EC:3.6.1.31 3.5.4.19 1.1.1.23] (K14152)
cholest-4-en-3-one 26-monooxygenase [EC:1.14.15.28] (K16046)
glyceraldehyde dehydrogenase large subunit [EC:1.2.99.8] (K18020)
glyceraldehyde dehydrogenase medium subunit [EC:1.2.99.8] (K18021)
glyceraldehyde dehydrogenase small subunit [EC:1.2.99.8] (K18022)
D-glyceraldehyde dehydrogenase (NADP+) [EC:1.2.1.89] (K18128)
glyceraldehyde-3-phosphate dehydrogenase [NAD(P)+] [EC:1.2.1.90] (K18978)
lactaldehyde dehydrogenase [EC:1.2.1.22] (K19266)
3-sulfolactaldehyde dehydrogenase [EC:1.2.1.97] (K28635)
3,6-anhydro-D-galactose dehydrogenase [EC:1.2.1.-] (K29252)
